3,4-dihydroxy-5-all-trans-nonaprenylbenzoate (cpd25895) in ModelSEED biochemistry

formula C52H77O4, charge -1, mass 766.0; SMILES CC(C)=CCC/C(C)=C/CC/C(C)=C/CC/C(C)=C/CC/C(C)=C/CC/C(C)=C/CC/C(C)=C/CC/C(C)=C/CC/C(C)=C/Cc1cc(C(=O)[O-])cc(O)c1O; InChIKey FMSCZYMOUYOENK-OPSRSWOASA-M

Synonyms: 3,4-dihydroxy-5-[(2E,6E,10E,14E,18E,22E,26E,30E)-3,7,11,15,19,23,27,31,35-nonamethylhexatriaconta-2,6,10,14,18,22,26,30,34-nonaen-1-yl]benzoate; 3,4-dihydroxy-5-nonaprenylbenzoate; 3-(3,7,11,15,19,23-nonamethyltetracosa-2,6,10,14,18,22-hexaenyl) -4,5-dihydroxy-benzoic acid; 3-nonaprenyl-4,5-dihydroxybenzoate; all-trans-3,4-dihydroxy-5-nonaprenylbenzoate; all-trans-3-nonaprenyl-4,5-dihydroxybenzoate

MetaCyc CPD-9896; ChEBI 62789

Formed in:
- NADPH + O2 + H+ + Nonaprenyl-4-hydroxybenzoate => H2O + NADP + 3,4-dihydroxy-5-all-trans-nonaprenylbenzoate (rxn25475, EC 1.14.13.-)
Consumed in:
- S-Adenosyl-L-methionine + 3,4-dihydroxy-5-all-trans-nonaprenylbenzoate <=> S-Adenosyl-homocysteine + H+ + 3-(3,7,11,15,19,23-nonamethyltetracosa-2,6,10,14,18,22-hexaenyl) -4-hydroxy-5-methoxy-benzoic acid (rxn22116, EC 2.1.1.114)